FCER1A: innate immunity interactions
Curated in InnateDB. Organism: Homo sapiens.

FCER1A directly interacts with FCER1G (direct interaction). anti bait coimmunoprecipitation, PMID 15642744
FCER1A directly interacts with FCER1G (direct interaction). anti tag coimmunoprecipitation, PMID 15845448
FCER1A directly interacts with MS4A2 (direct interaction). anti bait coimmunoprecipitation, PMID 15642744
FCER1A physically associates with CANX (physical association). anti bait coimmunoprecipitation, epithelial cell, cervical cancer cell line, PMID 11067926
FCER1A physically associates with FCER1G (physical association). anti bait coimmunoprecipitation, mast cell, lymphoma cell line, PMID 17359395; anti bait coimmunoprecipitation, b-cell lymphoma cell line, PMID 15096494
FCER1A, MS4A2 and FCER1G forms a complex (complex assembly). anti bait coimmunoprecipitation, PMID 15642744
GATA1 physically associates with FCER1A promoter (physical association). chromatin immunoprecipitation assay, mast cell, peripheral blood, PMID 24639354
GATA1 physically associates with the FCER1A promoter (physical association). chromatin immunoprecipitation assay, mast cell, leukemia cell line, PMID 24639354
GATA1 transcriptionally up-regulates FCER1A (transcriptional regulation). electrophoretic mobility shift assay, PMID 12902495
GATA2 physically associates with FCER1A promoter (physical association). chromatin immunoprecipitation assay, mast cell, peripheral blood, PMID 24639354
GATA2 physically associates with the FCER1A promoter (physical association). chromatin immunoprecipitation assay, mast cell, leukemia cell line, PMID 24639354
HMGB1 physically associates with FCER1A promoter (physical association). chromatin immunoprecipitation assay, basophil, peripheral blood, PMID 18523286
HMGB2 physically associates with FCER1A promoter (physical association). chromatin immunoprecipitation assay, basophil, peripheral blood, PMID 18523286
SP1 physically associates with FCER1A promoter (physical association). chromatin immunoprecipitation assay, basophil, peripheral blood, PMID 18523286
SPI1 physically associates with FCER1A promoter (physical association). chromatin immunoprecipitation assay, mast cell, peripheral blood, PMID 24639354
SPI1 physically associates with the FCER1A promoter (physical association). chromatin immunoprecipitation assay, mast cell, leukemia cell line, PMID 24639354
YY1 transcriptionally down-regulates FCER1A (transcriptional regulation). electrophoretic mobility supershift assay, PMID 19685047; chromatin immunoprecipitation assay, monocyte, histiocytic lymphoma cell, PMID 19685047